Crosstalk between IGF-1R and other RTKs/steroid hormone receptors
Insulin-Like Growth Factor (IGF) Pathway Targeting in Cancer: Role of the IGF Axis and Opportunities for Future Combination Studies. Aaron Simpson, et al. Target Oncol. 2017;12(5):571-597. PMC5610669, F4

Crosstalk between IGF-1R and other RTKs/steroid hormone receptors. Crosstalk between IGF-1R and other RTKs (including ALK, VEGFR, PDGFR, cMET, FGFR, EGFR, and HER2) and steroid hormone receptors (ER, AR, and PR), and compensatory activation of the MAPK and PI3K/Akt signaling pathways downstream of IGF-1R signaling can confer resistance to targeted therapies [, ]. Akt protein kinase B, AR androgen receptor, ALK anaplastic lymphoma kinase, cMET mesenchymal epithelial transition factor, EGFR epithelial growth factor receptor, ER estrogen receptor, ERK extracellular-signal-regulated kinase, FGFR fibroblast growth factor receptor, HER2 human epidermal growth factor receptor 2, IGF-1R type 1 insulin-like growth factor receptor, INSR insulin receptor, MEK mitogen-activated protein kinase/Erk kinase, mTOR mammalian target of rapamycin, PDGFR platelet-derived growth factor receptor, PI3K phosphatidylinositol-3-kinase, PR progesterone receptor, Shc Src homology and collagen domain protein, VEGFR vascular endothelial growth factor

Possible Homo sapiens genes, matched automatically to the figure's text: IGF1R, EGFR, ALK, INSR, IRS1, PDK1, AR, MTOR
